A KEGG ortholog group

[Reactions catalysed]
Ubiquinone + NADH + H+ + 4 H+ <=> Ubiquinol + NAD+ + 4 H+ (R11945)
Ubiquinol + Acceptor <=> Ubiquinone + Reduced acceptor (R02166)

[Pathways]
Oxidative phosphorylation (map00190)
Metabolic pathways (map01100)
Thermogenesis (map04714)
Retrograde endocannabinoid signaling (map04723)
Alzheimer disease (map05010)
Parkinson disease (map05012)
Amyotrophic lateral sclerosis (map05014)
Huntington disease (map05016)
Prion disease (map05020)
Pathways of neurodegeneration - multiple diseases (map05022)
Chemical carcinogenesis - reactive oxygen species (map05208)
Diabetic cardiomyopathy (map05415)

[Modules]
NADH:ubiquinone oxidoreductase, mitochondria (M00142)

[Diseases]
Leber hereditary optic atrophy (H00068)
Mitochondrial complex I deficiency (H00473)
MELAS syndrome (H01347)
Kearns-Sayre syndrome (H01355)
Leber hereditary optic neuropathy and dystonia (H01365)

[Functional classification]
KEGG Orthology (KO) > Brite Hierarchies > Protein families: genetic information processing > Mitochondrial biogenesis
Enzymes > 7. Translocases > 7.1  Catalysing the translocation of protons > 7.1.1  Linked to oxidoreductase reactions > 7.1.1.2  NADH:ubiquinone reductase (H+-translocating)
Mitochondrial biogenesis > Mitochondrial DNA transcription, translation, and replication factors > Mitochondrial DNA-encoded proteins > Mitochondrial respiratory chain complex I

The ortholog described above: NADH-ubiquinone oxidoreductase chain 6
KEGG ortholog K03884
Symbol: ND6
EC: 7.1.1.2

[Genes in model organisms]
Homo sapiens (human): MT-ND6
Mus musculus (house mouse): mt-Nd6
Drosophila melanogaster (fruit fly): ND6
Caenorhabditis elegans (nematode): ND6
Arabidopsis thaliana (thale cress): nad6
Rattus norvegicus (rat): mt-Nd6
Danio rerio (zebrafish): mt-nd6
Oryza sativa japonica (Japanese rice): nad6

[Cross-references]
GO: 0008137
TC: 3.D.1.6

[References]
Johns DR et al. An ND-6 mitochondrial DNA mutation associated with Leber hereditary optic neuropathy. Biochem Biophys Res Commun 187:1551-7 (1992) PMID:1417830
